Stress kinases in the development of liver steatosis and hepatocellular carcinoma
Stress kinases in the development of liver steatosis and hepatocellular carcinoma. Beatriz Cicuéndez, et al. Mol Metab. 2021 Aug;50:101190. PMC8324677, F1

JNK signalling in hepatic steatosis. Increased levels of fatty acids lead to activating the JNK pathway through the phosphorylation of MKK4/7 by several kinases (ASK1, GSK-3, and MLK3). Fructose can activate JNK and induce ER stress through IRE1α. This activation is a driver of insulin resistance by direct phosphorylation of IRS-1. JNK also promotes caspase-induced apoptosis via Bax/PUMA-Bim signalling, which can activate JNK. Finally, JNK inhibits the PPARα pathway by activating NCor1, leading to reduced levels of β oxidation, ketogenesis, and peroxisomal lipid oxidation. The decreases in insulin sensitivity, lipid oxidation, and ketogenesis, together with the increased apoptosis, drive hepatic steatosis.

Text mining of the figure suggests these Homo sapiens genes: IRS1, NCOR1, PPARA, RAC1, BAX, FGF21, ACOX1, EHHADH, FABP5
